tumor necrosis factor ligand superfamily member 4
KEGG ortholog K05469
Symbol: TNFSF4, OX40L, CD252

## Pathways
- Cytokine-cytokine receptor interaction (map04060)

## Diseases
- Myocardial infarction (H01730)

## Functional classification
- KEGG Orthology (KO) > Brite Hierarchies > Protein families: signaling and cellular processes > Cytokines and neuropeptides
- KEGG Orthology (KO) > Brite Hierarchies > Protein families: signaling and cellular processes > CD molecules
- Cytokines and neuropeptides > Cytokines > Tumor necrosis fators
- CD molecules > Proteins

## Genes in model organisms
- Homo sapiens (human): TNFSF4
- Mus musculus (house mouse): Tnfsf4
- Rattus norvegicus (rat): Tnfsf4

## Cross-references
- GO: 0005164

## References
- Miura S et al. Molecular cloning and characterization of a novel glycoprotein, gp34, that is specifically induced by the human T-cell leukemia virus type I transactivator p40tax. Mol Cell Biol 11:1313-25 (1991) PMID:1996093
